ModelSEED biochemistry: compounds

Odoratol (cpd06699): formula C17H18O5, charge 0, mass 302.0; SMILES COc1ccc(CC(=O)C(O)c2ccc(OC)cc2O)cc1; InChIKey YVQMVNFJJCYKFC-UHFFFAOYSA-N; KEGG C09807
Phellamurin (cpd06700): formula C26H30O11, charge 0, mass 518.0; SMILES CC(C)=CCc1c(O[C@@H]2O[C@H](CO)[C@@H](O)[C@H](O)[C@H]2O)cc(O)c2c1O[C@H](c1ccc(O)cc1)[C@@H](O)C2=O; InChIKey GRDZTDZJQRPNCN-YIANMRPHSA-N; synonyms 8-Prenyldihydrokaempferol 7-glucoside; KEGG C09808
Cyclohex-2,5-diene-1-carboxyl-CoA (cpd06701): formula C28H38N7O17P3S, charge -4, mass 870.0; SMILES CC(C)(COP(=O)([O-])OP(=O)([O-])OC[C@H]1O[C@@H](n2cnc3c(N)ncnc32)[C@H](O)[C@@H]1OP(=O)([O-])[O-])[C@@H](O)C(=O)NCCC(=O)NCCSC(=O)C1C=CCC=C1; InChIKey GHVYLQATKJQWLV-TYHXJLICSA-J; KEGG C09809; reaction: Cyclohexa-1,5-dienecarbonyl-CoA <=> Cyclohex-2,5-diene-1-carboxyl-CoA (rxn03888)
Cyclohex-1,4-diene-1-carboxyl-CoA (cpd06702): formula C28H38N7O17P3S, charge -4, mass 870.0; SMILES CC(C)(COP(=O)([O-])OP(=O)([O-])OC[C@H]1O[C@@H](n2cnc3c(N)ncnc32)[C@H](O)[C@@H]1OP(=O)([O-])[O-])[C@@H](O)C(=O)NCCC(=O)NCCSC(=O)C1=CCC=CC1; InChIKey WBFPJXYSCWCOLU-TYHXJLICSA-J; KEGG C09810; reaction: Cyclohexa-1,5-dienecarbonyl-CoA => Cyclohex-1,4-diene-1-carboxyl-CoA (rxn03889)
Pinocembrin 7-rhamnosylglucoside (cpd06720): formula C27H32O13, charge 0, mass 564.0; SMILES C[C@@H]1O[C@@H](O[C@H]2[C@H](Oc3cc(O)c4c(c3)O[C@H](c3ccccc3)CC4=O)O[C@H](CO)[C@@H](O)[C@@H]2O)[C@H](O)[C@H](O)[C@H]1O; InChIKey UVPBNPUZWAOBQX-AFUJZTQMSA-N; KEGG C09828
Piperaduncin B (cpd06721): formula C29H30O8, charge 0, mass 506.0; SMILES COC(=O)c1ccc(O)c([C@H]2c3c(OC)cc(O)c(C(=O)CCc4ccccc4)c3O[C@@H]2C(C)(C)O)c1; InChIKey KGNWKZGVYSTAOX-HOFKKMOUSA-N; KEGG C09829
Poncirin (cpd06722): formula C28H34O14, charge 0, mass 594.0; SMILES COc1ccc([C@@H]2CC(=O)c3c(O)cc(O[C@@H]4O[C@H](CO)[C@@H](O)[C@H](O)[C@H]4O[C@@H]4O[C@@H](C)[C@H](O)[C@@H](O)[C@H]4O)cc3O2)cc1; InChIKey NLAWPKPYBMEWIR-SKYQDXIQSA-N; synonyms Isosakuranetin 7-O-neohesperidoside; KEGG C09830
5'-Prenylhomoeriodictyol (cpd06723): formula C21H22O6, charge 0, mass 370.0; SMILES COc1cc([C@@H]2CC(=O)c3c(O)cc(O)cc3O2)cc(CC=C(C)C)c1O; InChIKey UQFQODVSORPELA-KRWDZBQOSA-N; synonyms Sigmoidin B 3'-methyl ether; KEGG C09831
6-Prenylnaringenin (cpd06724): formula C20H20O5, charge 0, mass 340.0; SMILES CC(C)=CCc1c(O)cc2c(c1O)C(=O)C[C@@H](c1ccc(O)cc1)O2; InChIKey YHWNASRGLKJRJJ-KRWDZBQOSA-N; synonyms 5,7,4'-Trihydroxy-6-prenylflavanone; KEGG C09832; MetaCyc CPD-7135
Sanggenon C (cpd06726): formula C40H35O12, charge -1, mass 707.0; SMILES CC(C)=CCC12Oc3cc([O-])c([C@H]4C=C(C)C[C@H](c5ccc(O)cc5O)[C@H]4C(=O)c4ccc(O)cc4O)c(O)c3C(=O)C1(O)Oc1cc(O)ccc12; InChIKey XETHJOZXBVWLLM-QAHMVTMMSA-M; KEGG C09834
Sanggenon D (cpd06727): formula C40H35O12, charge -1, mass 707.0; SMILES CC(C)=CCC12Oc3cc([O-])c([C@@H]4C=C(C)C[C@H](c5ccc(O)cc5O)[C@H]4C(=O)c4ccc(O)cc4O)c(O)c3C(=O)C1(O)Oc1cc(O)ccc12; InChIKey XETHJOZXBVWLLM-ZGXWVFFRSA-M; KEGG C09835
Ascaridole (cpd06728): formula C10H16O2, charge 0, mass 168.0; SMILES CC(C)C12C=CC(C)(CC1)OO2; InChIKey MGYMHQJELJYRQS-UHFFFAOYSA-N; KEGG C09836
(1S,2R,4S)-(-)-Bornyl acetate (cpd06729): formula C12H20O2, charge 0, mass 196.0; SMILES CC(=O)O[C@@H]1CC2CCC1(C)C2(C)C; InChIKey KGEKLUUHTZCSIP-SQLBVSGCSA-N; KEGG C09837
Carvone oxide (cpd06732): formula C10H14O2, charge 0, mass 166.0; SMILES C=C(C)[C@H]1CC(=O)[C@]2(C)O[C@@H]2C1; InChIKey YGMNGQDLUQECTO-SFGNSQDASA-N; KEGG C09841
Chrysanthenone (cpd06734): formula C10H14O, charge 0, mass 150.0; SMILES CC1=CCC2C(=O)C1C2(C)C; InChIKey IECBDTGWSQNQID-UHFFFAOYSA-N; synonyms (+)-Chrysanthenone; (-)-Chrysanthenone; KEGG C09843, C11394
Cinerin I (cpd06736): formula C20H28O3, charge 0, mass 316.0; SMILES C/C=C\CC1=C(C)[C@@H](OC(=O)[C@@H]2[C@@H](C=C(C)C)C2(C)C)CC1=O; InChIKey FMTFEIJHMMQUJI-DFKXKMKHSA-N; synonyms (1S)-3-[(2Z)-but-2-en-1-yl]-2-methyl-4-oxocyclopent-2-en-1-yl (1R,3R)-2,2-dimethyl-3-(2-methylprop-1-en-1-yl)cyclopropanecarboxylate; 2,2-dimethyl-3-(2-methyl-1-propenyl)cyclopropanecarboxylic acid 3-(2-butenyl)-2-methyl-4-oxo-2-cyclopenten-1-yl ester; 3-(2-butenyl)-2-methyl-4-oxo-2-cyclopenten-1-yl 2,2-dimethyl-3-(2-methyl-1-propenyl)cyclopentanecarboxylate; KEGG C09845; MetaCyc CPD-22544; ChEBI 3706; reaction: (1R,3R)-chrysanthemoyl CoA + (Z,S)-cinerolone <=> CoA + Cinerin I (rxn54925)
Cinerin II (cpd06737): formula C21H28O5, charge 0, mass 360.0; SMILES C/C=C\CC1=C(C)[C@@H](OC(=O)[C@@H]2[C@@H](/C=C(\C)C(=O)OC)C2(C)C)CC1=O; InChIKey SHCRDCOTRILILT-WOBDGSLYSA-N; synonyms (1S)-3-[(2Z)-but-2-en-1-yl]-2-methyl-4-oxocyclopent-2-en-1-yl (1R,3R)-3-[(1E)-3-methoxy-2-methyl-3-oxoprop-1-en-1-yl]-2,2-dimethylcyclopropanecarboxylate; 3-(3-methoxy-2-methyl-3-oxo-1-propenyl)-2,2-dimethylcyclopropanecarboxylic acid 3-(2-butenyl)-2-methyl-4-oxo-2-cyclopenten-1-yl ester; 3-(but-2-enyl)-2-methyl-4-oxocyclopent-2-enyl 2,2-dimethyl-3-(3-methoxy-2-methyl-3-oxoprop-1-enyl)cyclopropanecarboxylate; KEGG C09846; MetaCyc CPD-22546; ChEBI 3707; reaction: (Z,S)-cinerolone + (1R,3R)-pyrethroyl-CoA <=> CoA + Cinerin II (rxn54927)
Acrifoline (cpd06741): formula C16H24NO2, charge 1, mass 261.0; SMILES C[C@@H]1C[C@]23C4=CCC[NH+]2CCC[C@@H]3[C@H](O)C[C@@H]4C1=O; InChIKey NKDOONPOQHRNLY-DVAKLYJDSA-O; KEGG C09850
Annofoline (cpd06742): formula C16H26NO2, charge 1, mass 263.0; SMILES C[C@@H]1C[C@@]23[C@@H]4CCC[NH+]2CCC[C@@H]3[C@H](C[C@H]4O)C1=O; InChIKey KYIYXWHVYGBAKF-NVWMEEMDSA-O; synonyms (15R)-5beta-Hydroxy-15-methyllycopodan-8-one; KEGG C09851
Annotine (cpd06743): formula C16H21NO3, charge 0, mass 275.0; SMILES CC12C[C@@]34[C@@H]5CCCN3CC=C[C@]4(O)[C@@H]1C[C@H]5OC2=O; InChIKey AAZRLGLWPJJDGC-KPYWPBPJSA-N; KEGG C09852
1,2-Dihydroxymint lactone (cpd06744): formula C10H14O4, charge 0, mass 198.0; SMILES CC1=C2CC[C@@](C)(O)[C@@H](O)[C@@H]2OC1=O; InChIKey DIOYTQUSBRSEBD-KHQFGBGNSA-N; KEGG C09853
Diosphenol (cpd06745): formula C10H16O2, charge 0, mass 167.0; SMILES CC1CCC(C(C)C)C(=O)C1=O; InChIKey DIDQHWMZIHCWQH-UHFFFAOYSA-N; KEGG C09854
Annotinine (cpd06746): formula C16H21NO3, charge 0, mass 275.0; SMILES CC1C[C@@]23[C@@H]4CCCN2C[C@H]2O[C@H]2[C@@]13[C@@H]1C[C@H]4OC1=O; InChIKey MVITYUVPZPGMRM-RLFDSYHXSA-N; KEGG C09855
Carolinianine (cpd06747): formula C16H24N2O2, charge 0, mass 276.0; SMILES CC1=C[C@@H]2[C@H](O)CC[C@@H]3N4C(=O)CCC[C@H]4C[C@@H](C1)N23; InChIKey YRHGJVCKHYJQQO-JARUQAPTSA-N; KEGG C09856
Evodone (cpd06748): formula C10H12O2, charge 0, mass 164.0; SMILES Cc1coc2c1C(=O)C[C@@H](C)C2; InChIKey SMUXTLISYBPIAU-ZCFIWIBFSA-N; KEGG C09858
Cernuine (cpd06750): formula C16H26N2O, charge 0, mass 262.0; SMILES C[C@@H]1C[C@@H]2C[C@@H]3CCCC(=O)N3[C@H]3CCC[C@@H](C1)N23; InChIKey IWSJXTCXZSUCNS-LXFSFDBISA-N; KEGG C09860
Fawcettidine (cpd06752): formula C16H24NO, charge 1, mass 245.0; SMILES C[C@H]1C=C2[NH+]3CCC[C@@H]4C(=O)C[C@H](C1)[C@]24CCC3; InChIKey ANHVSCXCALAIQN-IATRGZMQSA-O; KEGG C09862
Linalyl acetate (cpd06753): formula C12H20O2, charge 0, mass 196.0; SMILES C=CC(C)(CCC=C(C)C)OC(C)=O; InChIKey UWKAYLJWKGQEPM-LBPRGKRZSA-N; KEGG C09863
Fawcettimine (cpd06754): formula C16H26NO2, charge 1, mass 263.0; SMILES C[C@@H]1C[C@H]2CC(=O)[C@H]3CCC[NH+]4CCC[C@]23[C@@]4(O)C1; InChIKey ZLMYGBDFISIGLH-WALBABNVSA-O; KEGG C09864
Flabellidine (cpd06755): formula C18H29N2O, charge 1, mass 288.0; SMILES CC(=O)N1CCCC2=C1C[C@@H]1C[C@@H](C)C[C@]23[NH2+]CCC[C@H]13; InChIKey RBQBCMDKPKIDLR-MJXUCMMTSA-O; KEGG C09865
Huperzine B (cpd06756): formula C16H21N2O, charge 1, mass 256.0; SMILES CC1=C[C@H]2Cc3[nH]c(=O)ccc3[C@@]3(C1)[NH2+]CCC[C@H]23; InChIKey YYWGABLTRMRUIT-QXNREYOVSA-O; KEGG C09866
Inundatine (cpd06757): formula C16H24NO2, charge 1, mass 262.0; SMILES C[C@@H]1C[C@H]2CC(=O)[C@]34C[C@@H](O)C[NH+]5CC3C[C@H]2[C@@]54C1; InChIKey BWBRKWAEVBWZTL-NMJBVOQTSA-O; KEGG C09867
Menthofuran (cpd06758): formula C10H14O, charge 0, mass 150.0; SMILES Cc1coc2c1CCC(C)C2; InChIKey YGWKXXYGDYYFJU-UHFFFAOYSA-N; KEGG C09868
Lucidine B (cpd06759): formula C30H50N3O, charge 1, mass 468.0; SMILES CC(=O)N1CCC[C@H]2[C@@H](C[C@@H]3CCC4C(=N3)C[C@@H]3C[C@@H](C)C[C@H]5[C@@H]3C[C@@H]4C[NH+]5C)C[C@H](C)C[C@H]21; InChIKey ZGALAVFQYJOLRQ-NTFZZEKZSA-O; synonyms Serratanine; KEGG C09869
Menthyl acetate (cpd06760): formula C12H22O2, charge 0, mass 198.0; SMILES CC(=O)O[C@@H]1C[C@H](C)CC[C@H]1C(C)C; InChIKey XHXUANMFYXWVNG-ADEWGFFLSA-N; synonyms (-)-Menthyl acetate; l-menthyl acetate; l-Menthyl acetate; KEGG C09870; MetaCyc CPD-5761; reaction: Acetyl-CoA + L-Menthol <=> CoA + Menthyl acetate (rxn12171)
Luciduline (cpd06762): formula C13H22NO, charge 1, mass 207.0; SMILES C[C@@H]1C[C@H]2CC(=O)[C@@H]3C[C@H]2[C@H](C1)[NH+](C)C3; InChIKey PISGDLOMGNKHKP-ROHXPCBUSA-O; synonyms (+)-Luciduline; KEGG C09872
Lycocernuine (cpd06764): formula C16H26N2O2, charge 0, mass 278.0; SMILES C[C@@H]1C[C@@H]2C[C@@H]3CCCC(=O)N3[C@H]3CC[C@@H](O)[C@@H](C1)N23; InChIKey IPJWEZOVCXECOG-FVUFVHQMSA-N; KEGG C09874
(R)-(-)-alpha-Phellandrene (cpd06765): formula C10H16, charge 0, mass 136.0; SMILES CC1=CC[C@H](C(C)C)C=C1; InChIKey OGLDWXZKYODSOB-SNVBAGLBSA-N; synonyms (-)-alpha-phellandrene; CPD-12226; alpha-phellandrene; KEGG C09875; MetaCyc CPD-12226, CPD-18811; reaction: Neryl diphosphate => PPi + (R)-(-)-alpha-Phellandrene (rxn21609)
Lycodine (cpd06766): formula C16H23N2, charge 1, mass 242.0; SMILES C[C@@H]1C[C@H]2Cc3ncccc3[C@]3(C1)[NH2+]CCC[C@H]23; InChIKey JJPMUZRSJKMFRK-OQMKEHIESA-O; KEGG C09876
(+)-beta-Phellandrene (cpd06767): formula C10H16, charge 0, mass 136.0; SMILES C=C1C=C[C@H](C(C)C)CC1; InChIKey LFJQCDVYDGGFCH-JTQLQIEISA-N; KEGG C09877; MetaCyc CPD-8769; reaction: Neryl diphosphate => PPi + (+)-beta-Phellandrene (rxn16532)
Lycofawcine (cpd06768): formula C18H30NO4, charge 1, mass 323.0; SMILES CC(=O)O[C@@H]1C[C@@H]2[C@H](O)[C@@H](C)C[C@@]34[C@@H]1CCC[NH+]3CCC[C@@]24O; InChIKey ZHMNKOPAHVBXQW-ZMOHYTEUSA-O; KEGG C09878
Lycoflexine (cpd06769): formula C17H26NO2, charge 1, mass 275.0; SMILES C[C@H]1CC(=O)[C@]23CCC[NH+]4CCC[C@]2(C4)C(=O)C[C@@H]3C1; InChIKey SJIMDGIDDDGXLI-OSRSDYAFSA-O; KEGG C09879
Lyconnotine (cpd06771): formula C17H26NO3, charge 1, mass 291.0; SMILES COC(=O)C(C)C[C@@]12C3=CC[C@@H](O)[C@H]1CCC[NH+]2CC=C3; InChIKey YHPKLMGYAYSJRU-UYPCIZBGSA-O; KEGG C09881
Lycopodine (cpd06773): formula C16H26NO, charge 1, mass 247.0; SMILES C[C@@H]1C[C@H]2CC(=O)[C@H]3CCC[NH+]4CCC[C@H]2[C@]34C1; InChIKey BCZFSDNVXODRAJ-JTTNIQEDSA-O; KEGG C09883
Pinocarvone (cpd06774): formula C10H14O, charge 0, mass 150.0; SMILES C=C1C(=O)CC2CC1C2(C)C; InChIKey TZDMGBLPGZXHJI-UHFFFAOYSA-N; KEGG C09884; reaction: Pinocarveol => 2 H+ + Pinocarvone (rxn04268)
d-Piperitone (cpd06775): formula C10H16O, charge 0, mass 152.0; SMILES CC1=CC(=O)[C@H](C(C)C)CC1; InChIKey YSTPAHQEHQSRJD-VIFPVBQESA-N; synonyms (+)-Piperitone; KEGG C09885
Magellanine (cpd06776): formula C17H26NO2, charge 1, mass 275.0; SMILES CC1=CC(=O)[C@]23C[C@@H]4C[NH+](C)CC[C@@H]4[C@H]2[C@@H](O)C[C@@H]3C1; InChIKey ADRPSBGLUHNVOU-INSRFAMQSA-O; KEGG C09886
Piquerol A (cpd06777): formula C10H14O2, charge 0, mass 166.0; SMILES C=C(C)[C@H]1C(=C)[C@@H](O)C=C[C@H]1O; InChIKey NEMBFIOCFSUBLI-AEJSXWLSSA-N; KEGG C09887
Megastachine (cpd06778): formula C20H30NO3, charge 1, mass 331.0; SMILES C[C@H]1C=C2[NH+]3CCC[C@@H]4[C@@H]5[C@@H](OC(=O)[C@H]5[C@@H](C)O)[C@H](C1)[C@]24CCC3; InChIKey PONWUQDRLFXKSM-GSNPUYSQSA-O; KEGG C09888
alpha-Obscurine (cpd06779): formula C17H27N2O, charge 1, mass 274.0; SMILES C[C@@H]1C[C@H]2CC3=C(CCC(=O)N3)[C@@]3(C1)[C@@H]2CCC[NH+]3C; InChIKey HXJHQEWSHQXRPH-IPJQOSJUSA-O; KEGG C09889
beta-Obscurine (cpd06780): formula C17H25N2O, charge 1, mass 272.0; SMILES C[C@@H]1C[C@H]2Cc3[nH]c(=O)ccc3[C@@]3(C1)[C@@H]2CCC[NH+]3C; InChIKey SIQKNJDHWYZFFT-IPJQOSJUSA-O; KEGG C09890
Serratanine B (cpd06781): formula C30H50N3O2, charge 1, mass 483.0; SMILES CC(=O)N1CCC[C@H]2[C@@H](C[C@@H]3CC[C@@]4(O)C(=N3)C[C@@H]3C[C@@H](C)C[C@H]5[C@@H]3C[C@@H]4C[NH+]5C)C[C@H](C)C[C@H]21; InChIKey QRIZONDFXOOWTA-MREYPERPSA-O; synonyms Oxolucidine B; KEGG C09891
Phlegmarine (cpd06782): formula C16H32N2, charge 2, mass 250.0; SMILES C[C@@H]1C[C@@H](C[C@@H]2CCCC[NH2+]2)[C@H]2CCC[NH2+][C@@H]2C1; InChIKey HLJWSLBSLJLQBA-LYYZXLFJSA-P; KEGG C09892